Bordbar2011_HumanErythrocyte_MetabolicNetwork (BioModels MODEL1106080000): Diacylglycerol Synthesis
Organism: Homo sapiens
17 reactions and 12 genes.

1. glycerol-3-phosphate acyltransferase (C16:0)
   Glycerol 3-phosphate + Palmitoyl-CoA (n-C16:0CoA) → lysophosphatidic acid (homo sapiens, C16:0) + Coenzyme A  (cytoplasm)
   Genes: Gpam.1

2. 1-acylglycerol-3-phosphate O-acyltransferase 1 (C16:0, C16:0)
   lysophosphatidic acid (homo sapiens, C16:0) + Palmitoyl-CoA (n-C16:0CoA) → Coenzyme A + phosphatidic acid (homo sapiens, C16:0, C16:0)  (cytoplasm)
   Genes: Agpat3.2 or Agpat5.1 or Agpat3.1 or Agpat6.1 or Agpat1.1 or Agpat2.1 or Agpat4.1

3. phosphatidic acid phosphatase (C16:0, C16:0)
   H2O + phosphatidic acid (homo sapiens, C16:0, C16:0) → diacylglycerol (homo sapiens, C16:0, C16:0) + Phosphate  (cytoplasm)
   Genes: Ppap2c.1 or Ppap2b.1 or Ppap2a.1 or Ppap2a.2

4. 1-acylglycerol-3-phosphate O-acyltransferase 1 (C16:0, C18:1)
   lysophosphatidic acid (homo sapiens, C16:0) + Octadecenoyl-CoA (n-C18:1CoA) → Coenzyme A + phosphatidic acid (homo sapiens, C16:0, C18:1)  (cytoplasm)
   Genes: Agpat3.2 or Agpat5.1 or Agpat3.1 or Agpat6.1 or Agpat1.1 or Agpat2.1 or Agpat4.1

5. phosphatidic acid phosphatase (C16:0, C18:1)
   H2O + phosphatidic acid (homo sapiens, C16:0, C18:1) → diacylglycerol (homo sapiens, C16:0, C18:1) + Phosphate  (cytoplasm)
   Genes: Ppap2c.1 or Ppap2b.1 or Ppap2a.1 or Ppap2a.2

6. 1-acylglycerol-3-phosphate O-acyltransferase 1 (C16:0, C18:2)
   lysophosphatidic acid (homo sapiens, C16:0) + linoleic coenzyme A → Coenzyme A + phosphatidic acid (homo sapiens, C16:0, C18:2)  (cytoplasm)
   Genes: Agpat3.2 or Agpat5.1 or Agpat3.1 or Agpat6.1 or Agpat1.1 or Agpat2.1 or Agpat4.1

7. phosphatidic acid phosphatase (C16:0, C18:2)
   H2O + phosphatidic acid (homo sapiens, C16:0, C18:2) → diacylglycerol (homo sapiens, C16:0, C18:2) + Phosphate  (cytoplasm)
   Genes: Ppap2c.1 or Ppap2b.1 or Ppap2a.1 or Ppap2a.2

8. glycerol-3-phosphate acyltransferase (C18:1)
   Glycerol 3-phosphate + Octadecenoyl-CoA (n-C18:1CoA) → lysophosphatidic acid (homo sapiens, C18:1) + Coenzyme A  (cytoplasm)
   Genes: Gpam.1

9. 1-acylglycerol-3-phosphate O-acyltransferase 1 (C18:1,C18:1)
   lysophosphatidic acid (homo sapiens, C18:1) + Octadecenoyl-CoA (n-C18:1CoA) → Coenzyme A + phosphatidic acid (homo sapiens, C18:1, C18:1)  (cytoplasm)
   Genes: Agpat3.2 or Agpat5.1 or Agpat3.1 or Agpat6.1 or Agpat1.1 or Agpat2.1 or Agpat4.1

10. phosphatidic acid phosphatase (C18:1,C18:1)
   H2O + phosphatidic acid (homo sapiens, C18:1, C18:1) → diacylglycerol (homo sapiens, C18:1, C18:1) + Phosphate  (cytoplasm)
   Genes: Ppap2c.1 or Ppap2b.1 or Ppap2a.1 or Ppap2a.2

11. 1-acylglycerol-3-phosphate O-acyltransferase 1 (C18:1,C18:2)
   lysophosphatidic acid (homo sapiens, C18:1) + linoleic coenzyme A → Coenzyme A + phosphatidic acid (homo sapiens, C18:1, C18:2)  (cytoplasm)
   Genes: Agpat3.2 or Agpat5.1 or Agpat3.1 or Agpat6.1 or Agpat1.1 or Agpat2.1 or Agpat4.1

12. phosphatidic acid phosphatase (C18:1,C18:2)
   H2O + phosphatidic acid (homo sapiens, C18:1, C18:2) → diacylglycerol (homo sapiens, C18:1, C18:2) + Phosphate  (cytoplasm)
   Genes: Ppap2c.1 or Ppap2b.1 or Ppap2a.1 or Ppap2a.2

13. glycerol-3-phosphate acyltransferase (C18:2)
   Glycerol 3-phosphate + linoleic coenzyme A → lysophosphatidic acid (homo sapiens, C18:2) + Coenzyme A  (cytoplasm)
   Genes: Gpam.1

14. 1-acylglycerol-3-phosphate O-acyltransferase 1 (C18:2,C16:0)
   lysophosphatidic acid (homo sapiens, C18:2) + Palmitoyl-CoA (n-C16:0CoA) → Coenzyme A + phosphatidic acid (homo sapiens, C18:2, C16:0)  (cytoplasm)
   Genes: Agpat3.2 or Agpat5.1 or Agpat3.1 or Agpat6.1 or Agpat1.1 or Agpat2.1 or Agpat4.1

15. phosphatidic acid phosphatase (C18:2, C16:0)
   H2O + phosphatidic acid (homo sapiens, C18:2, C16:0) → diacylglycerol (homo sapiens, C18:2, C16:0) + Phosphate  (cytoplasm)
   Genes: Ppap2c.1 or Ppap2b.1 or Ppap2a.1 or Ppap2a.2

16. 1-acylglycerol-3-phosphate O-acyltransferase 1 (C18:2,C18:1)
   lysophosphatidic acid (homo sapiens, C18:2) + Octadecenoyl-CoA (n-C18:1CoA) → Coenzyme A + phosphatidic acid (homo sapiens, C18:2, C18:1)  (cytoplasm)
   Genes: Agpat3.2 or Agpat5.1 or Agpat3.1 or Agpat6.1 or Agpat1.1 or Agpat2.1 or Agpat4.1

17. phosphatidic acid phosphatase (C18:2, C18:1)
   H2O + phosphatidic acid (homo sapiens, C18:2, C18:1) → diacylglycerol (homo sapiens, C18:2, C18:1) + Phosphate  (cytoplasm)
   Genes: Ppap2c.1 or Ppap2b.1 or Ppap2a.1 or Ppap2a.2